Nup210l (MGI:MGI:1924845)
Organism: Mus musculus
Type: Gene Ontology causal activity model

Annotated activities:
- Nup210l acts causally upstream of or within spermatid development [PMID 20034429]
- Nup210l acts causally upstream of or within Sertoli cell development [PMID 20034429]
- Nup210l has no recorded molecular function [GO_REF:0000015]